Mitochondrial pathway: Glycine metabolism
Species: Homo sapiens
Database: MitoCarta3.0 (Rath et al. 2021, PMID:33174596)
Parent terms: is a Amino acid metabolism

Members (15):
- ALDH7A1 (aldehyde dehydrogenase 7 family member A1): (matrix)
- AMT (aminomethyltransferase): (matrix)
- CHDH (choline dehydrogenase): (inner membrane)
- DLD (dihydrolipoamide dehydrogenase): (matrix)
- DMGDH (dimethylglycine dehydrogenase): (matrix)
- ETFA (electron transfer flavoprotein subunit alpha): (matrix)
- ETFB (electron transfer flavoprotein subunit beta): (matrix)
- ETFDH (electron transfer flavoprotein dehydrogenase): (inner membrane)
- GCAT (glycine C-acetyltransferase)
- GCSH (glycine cleavage system protein H): (matrix)
- GLDC (glycine decarboxylase): (matrix)
- GLYAT (glycine-N-acyltransferase): (matrix)
- SARDH (sarcosine dehydrogenase): (matrix)
- SHMT2 (serine hydroxymethyltransferase 2): (matrix)
- SLC25A38 (solute carrier family 25 member 38): (inner membrane)
